TNFSF13: innate immunity interactions
Curated in InnateDB. Organism: Homo sapiens.

- TNFSF13 interacts with TNFSF13B (physical association). anti tag coimmunoprecipitation, embryonic kidney cell line, PMID 12370363; affinity chromatography technology, PMID 12370363